MNXR116254: ribonucleoside-triphosphate reductase (formate)

Reaction: CO2 (MNXM13) + a 2'-deoxyribonucleoside 5'-triphosphate (MNXM96330) + H2O (WATER) = formate (MNXM39) + a ribonucleoside 5'-triphosphate (MNXM729013)
Not balanced or not checked.
EC numbers: 1.1.98.6 (ribonucleoside-triphosphate reductase (formate))

The same reaction in each source database:
- MetaCyc RIBONUCLEOSIDE-TRIP-REDUCT-RXN: formate + a ribonucleoside triphosphate + H+ => a 2'-deoxyribonucleoside 5'-triphosphate + CO2 + H2O
- Rhea 51476: a ribonucleoside 5'-triphosphate + formate + H(+) = a 2'-deoxyribonucleoside 5'-triphosphate + CO2 + H2O
